Reaction: NADP(+) + (22R)-hydroxycholesterol = cholesterol + O2 + NADPH
Not balanced or not checked.
Compounds:
- NADP(+) (MNXM5; chebi:58349), C21H25N7O17P3, charge -3, SMILES NC(=O)C1=CC=C[N+]([C@@H]2O[C@H](COP(=O)([O-])OP(=O)([O-])OC[C@H]3O[C@@H](N4C=NC5=C4N=CN=C5N)[C@H](OP(=O)([O-])[O-])[C@@H]3O)[C@@H](O)[C@H]2O)=C1
- (22R)-hydroxycholesterol (MNXM90173; chebi:67237), C27H46O2, charge 0, SMILES CC(C)CC[C@@H](O)[C@@H](C)[C@H]1CC[C@H]2[C@@H]3CC=C4C[C@@H](O)CC[C@]4(C)[C@H]3CC[C@]12C
- cholesterol (MNXM726122; chebi:16113), C27H46O, charge 0, SMILES CC(C)CCC[C@@H](C)[C@H]1CC[C@H]2[C@@H]3CC=C4C[C@@H](O)CC[C@]4(C)[C@H]3CC[C@]12C
- O2 (MNXM735438; chebi:15379), O2, charge 0, SMILES O=O
- NADPH (MNXM738702; chebi:57783), C21H26N7O17P3, charge -4, SMILES NC(=O)C1=CN([C@@H]2O[C@H](COP(=O)([O-])OP(=O)([O-])OC[C@H]3O[C@@H](N4C=NC5=C4N=CN=C5N)[C@H](OP(=O)([O-])[O-])[C@@H]3O)[C@@H](O)[C@H]2O)C=CC1

The same reaction in each source database:
- ModelSEED: NADPH + O2 + Cholesterol = NADP + 22beta-Hydroxycholesterol

Names: RXN-7875; reac_992

Source identifiers: ModelSEED rxn30931
MetaNetX MNXR179511
